# c-di-GMP phosphodiesterase
KEGG ortholog K20965
Symbol: rocS
EC: 3.1.4.52

[Pathways]
Biofilm formation - Vibrio cholerae (map05111)

[Functional classification]
Enzymes > 3. Hydrolases > 3.1  Acting on ester bonds > 3.1.4  Phosphoric-diester hydrolases > 3.1.4.52  cyclic-guanylate-specific phosphodiesterase

[Cross-references]
COG: COG2199 COG2200 COG2202
GO: 0071111

[References]
Rashid MH et al. Identification of genes involved in the switch between the smooth and rugose phenotypes of Vibrio cholerae. FEMS Microbiol Lett 227:113-9 (2003) doi:10.1016/S0378-1097(03)00657-8
